# Npc2h, Niemann-Pick type C-2h (Drosophila melanogaster)

Lipid-related gene in the LIPID MAPS Proteome Database (LMP009059). Gene ID 43649. UniProt Q9VA41, Q8IMH5.

Synonyms: BcDNA:GH26608; BcDNA:RH04252; BcDNA:RH68460; CG11315; Dmel\CG11315; DmML1A; npc2h
Map Location: 100A3-100A3
GO function: lipid antigen binding (IDA); lipopolysaccharide binding (IDA); lipoteichoic acid binding (IDA); peptidoglycan binding (IDA)
GO process: hemolymph coagulation (IEP); sterol transport (ISS)
GO component: extracellular region (IDA); extracellular space (IDA)
Domains: Immunoglobulin E-set; MD-2-related lipid-recognition domain